beta-lactamase class A GES
KEGG ortholog K18970
Symbol: blaGES
EC: 3.5.2.6

## Pathways
* beta-Lactam resistance (map01501)

## Modules
* Carbapenem resistance (M00851)

## Functional classification
* KEGG Orthology (KO) > Brite Hierarchies > Protein families: signaling and cellular processes > Antimicrobial resistance genes
* Enzymes > 3. Hydrolases > 3.5  Acting on carbon-nitrogen bonds, other than peptide bonds > 3.5.2  In cyclic amides > 3.5.2.6  beta-lactamase
* Antimicrobial resistance genes > Gene variants > beta-Lactamase genes > Class A [MT]
* Antimicrobial resistance: KEGG signatures [br01600.html] > Signature KOs for antimicrobial resistance

## Cross-references
* COG: COG2367
* GO: 0008800

## References
* Poirel L et al. Biochemical sequence analyses of GES-1, a novel class A extended-spectrum beta-lactamase, and the class 1 integron In52 from Klebsiella pneumoniae. Antimicrob Agents Chemother 44:622-32 (2000) doi:10.1128/AAC.44.3.622-632.2000
* Poirel L et al. A novel IncQ plasmid type harbouring a class 3 integron from Escherichia coli. J Antimicrob Chemother 65:1594-8 (2010) doi:10.1093/jac/dkq166
